N-Acetyl-D-glucosaminylphosphatidylinositol
KEGG compound C01288
Also called: 6-(N-Acetyl-alpha-D-glucosaminyl)-1-phosphatidyl-1D-myo-inositol

## Properties
  Formula: C19H30NO18PR2

## Reactions
  UDP-N-acetyl-alpha-D-glucosamine + 1-Phosphatidyl-D-myo-inositol <=> UDP + N-Acetyl-D-glucosaminylphosphatidylinositol (R02654, EC 2.4.1.198)
  N-Acetyl-D-glucosaminylphosphatidylinositol + H2O <=> 6-(alpha-D-Glucosaminyl)-1-phosphatidyl-1D-myo-inositol + Acetate (R03482, EC 3.5.1.89)

## Classification
  Lipids > GP  Glycerophospholipids > GP15 Glycerophosphoinositolglycans > GP1501 Diacylglycerophosphoinositolglycans

## Comment
  Generic compound in reaction hierarchy

## Cross-references
  PubChem: 4507
